MNXR142847: 4-Pyridoxate exchange

Reaction: 4-pyridoxate (MNXM1530) [side 1] = 4-pyridoxate (MNXM1530) [side 2]
Mass and charge balanced. Transport between compartments.
Compounds:
- 4-pyridoxate (MNXM1530; chebi:30959), C8H8NO4, charge -1, SMILES CC1=NC=C(CO)C(C(=O)[O-])=C1O

The same reaction in each source database:
- BiGG EX_4pyrdx_e (4-Pyridoxate exchange): 4-Pyridoxate [model boundary] = 4-Pyridoxate [extracellular]
